Reaction: H2O + D-Phenylalaninamide <-> NH3 + D-Phenylalanine (SABIO-RK)

Ochrobactrum anthropi: In linear amides (EC 3.5.1), daaA (Q9LCC8). Source: Gene cloning, nucleotide sequencing, and purification and characterization of the D-stereospecific amino-acid amidase from Ochrobactrum anthropi SV3 (PMID 10727942).
  - H2O + D-Phenylalaninamide => NH3 + D-Phenylalanine; recombinant; pH 8, 30 °C; concentration(D-Phenylalaninamide) 0 to 0.02 M, Km(D-Phenylalaninamide) 0.00044 M, Vmax 0.006167 mol s^-1 g^-1